XBP-1 is a cell-nonautonomous regulator of stress resistance and longevity
GO-CAM causal activity model. Organism: Caenorhabditis elegans.

Activities:
1. RNA endonuclease activity, enabled by ire-1 [sequence similarity: PMID 11779465]
   input: xbp-1 [PMID 11780124]
   occurs in: neuronal cell body [PMID 23791175]
   directly positively regulates (+) step 2 (xbp-1 RNA polymerase II transcription regulatory region sequence-specific DNA binding) [direct assay: PMID 11780124]
2. RNA polymerase II transcription regulatory region sequence-specific DNA binding, enabled by xbp-1 [biological aspect of ancestor, direct assay: GO_REF:0000033, PMID 24068940]
   occurs in: neuron [PMID 23791175]
   part of: IRE1-mediated unfolded protein response (occurs in neuron) [PMID 23791175]
   is causally upstream of, positive effect (+) step 3 (unc-13 syntaxin-1 binding) [genetic interaction: PMID 23791175]
3. syntaxin-1 binding, enabled by unc-13 [biological aspect of ancestor: GO_REF:0000033]
   occurs in: presynaptic active zone [GO_REF:0000033, PMID 15976086]
   part of: synaptic vesicle exocytosis [PMID 23791175]
4. synaptic vesicle exocytosis
   is causally upstream of, positive effect (+) step 5 (cell-cell signaling) [curator inference: PMID 23791175]
5. cell-cell signaling
   is causally upstream of, positive effect (+) step 6 (ire-1 RNA endonuclease activity) [curator inference: PMID 23791175]
6. RNA endonuclease activity, enabled by ire-1 [sequence similarity: PMID 11779465]
   input: xbp-1 [PMID 11780124]
   occurs in: intestine [PMID 23791175]
   directly positively regulates (+) step 7 (xbp-1 RNA polymerase II transcription regulatory region sequence-specific DNA binding) [direct assay: PMID 11780124]
7. RNA polymerase II transcription regulatory region sequence-specific DNA binding, enabled by xbp-1 [biological aspect of ancestor, direct assay: GO_REF:0000033, PMID 24068940]
   occurs in: intestine [PMID 23791175]
   positively regulates (+) step 8 (IRE1-mediated unfolded protein response) [mutant phenotype: PMID 11780124]
8. IRE1-mediated unfolded protein response
   occurs in: intestine [PMID 23791175]
   negatively regulates (-) determination of adult lifespan [mutant phenotype: PMID 23791175]

Gene products: ire-1, unc-13, xbp-1